ergothioneine (thione form) = (E)-thiourocanate (thione form) + trimethylamine
Rhea reaction RHEA:84047

Left side:
- ergothioneine (thione form) [ergothioneine thione form]: CHEBI:82707; formula C9H15N3O2S, charge 0; SMILES C[N+](C)(C)[C@@H](Cc1c[nH]c(=S)[nH]1)C(=O)[O-]
Right side:
- (E)-thiourocanate (thione form) [(E)-thiourocanate thione form]: CHEBI:229689; formula C6H5N2O2S, charge -1; SMILES O=C([O-])/C=C/c1c[nH]c(=S)[nH]1
- trimethylamine [trimethylammonium]: CHEBI:58389; formula C3H10N, charge 1; SMILES C[NH+](C)C
Reaction SMILES (left to right): C[N+](C)(C)[C@@H](CC1=CNC(=S)N1)C(=O)[O-]>>O=C([O-])/C=C/C1=CNC(=S)N1.C[NH+](C)C
Status: approved, chemically balanced.
Cross-references: KEGG R04877

Enzymes curated in Swiss-Prot (2 proteins, 2 organisms):
- Burkholderia sp. (strain HME13): ertA, Ergothionase (K4PZA7; physiological direction left-to-right; experimental; PMID:23053092)
- Paenibacillus sp. (strain DSM 101736 / FJAT-27264): A8L34_09150, Ergothionase (P0DY08; physiological direction left-to-right; experimental; PMID:33544568)

Literature: PMID:33544568, PMID:23053092
